BIL2 (SGD:S000002983)
GO-CAM causal activity model. Organism: Saccharomyces cerevisiae S288C.

Annotated activities:
- BIL2 acts causally upstream of or within protein localization to mating projection tip (part of formin-nucleated actin cable assembly (part of mating projection formation); input BNI1) [PMID 38656798]
- BIL2 has no recorded molecular function [GO_REF:0000015]
Other statements:
- BIL2 (active in cytosol (existence starts and ends during response to pheromone triggering conjugation with cellular fusion)) [PMID 38656798]
- BIL2 (active in mating projection tip (existence starts and ends during response to pheromone triggering conjugation with cellular fusion)) [PMID 38656798]
- BIL2 (located in prospore membrane) [PMID 24390141]